Organism: Homo sapiens
Category: Drug Action

Compounds and other labels in the diagram:
Nilvadipine

Pathway: Nilvadipine Drug Metabolism Action Pathway (PW145753)